OMA1 (SGD:S000001795)
Organism: Saccharomyces cerevisiae S288C
Type: Gene Ontology causal activity model

Annotated activities:
- OMA1 has metalloendopeptidase activity [mutant phenotype: PMID 12963738]
- OMA1 acts in mitochondrial protein quality control [mutant phenotype: PMID 12963738]
- OMA1 acts in TOR signaling [mutant phenotype: PMID 27325672]
- OMA1 acts in mitochondrial protein catabolic process [mutant phenotype: PMID 27325672]
- OMA1 has zinc ion binding [automatically integrated combinatorial: PMID 30358795]
Other statements:
- OMA1 (located in mitochondrial inner membrane) [direct assay: PMID 12963738]
- OMA1 (located in mitochondrion) [high throughput direct assay: PMID 24769239]